(3R)-hydroxyhexacosanoyl-CoA = (2E)-hexacosenoyl-CoA + H2O
Rhea reaction RHEA:39211

Left side:
- (3R)-hydroxyhexacosanoyl-CoA [(R)-3-hydroxyhexacosanoyl-CoA(4−)]: CHEBI:76378; formula C47H82N7O18P3S, charge -4; SMILES CCCCCCCCCCCCCCCCCCCCCCC[C@@H](O)CC(=O)SCCNC(=O)CCNC(=O)[C@H](O)C(C)(C)COP(=O)([O-])OP(=O)([O-])OC[C@H]1O[C@@H](n2cnc3c(N)ncnc32)[C@H](O)[C@@H]1OP(=O)([O-])[O-]
Right side:
- (2E)-hexacosenoyl-CoA [trans-2-hexacosenoyl-CoA(4−)]: CHEBI:74281; formula C47H80N7O17P3S, charge -4; SMILES CCCCCCCCCCCCCCCCCCCCCCC/C=C/C(=O)SCCNC(=O)CCNC(=O)[C@H](O)C(C)(C)COP(=O)([O-])OP(=O)([O-])OC[C@H]1O[C@@H](n2cnc3c(N)ncnc32)[C@H](O)[C@@H]1OP(=O)([O-])[O-]
- H2O [water]: CHEBI:15377; formula H2O, charge 0; SMILES O
Reaction SMILES (left to right): CCCCCCCCCCCCCCCCCCCCCCC[C@@H](O)CC(=O)SCCNC(=O)CCNC(=O)[C@H](O)C(C)(C)COP(=O)([O-])OP(=O)([O-])OC[C@H]1O[C@@H](N2C=NC3=C2N=CN=C3N)[C@H](O)[C@@H]1OP(=O)([O-])[O-]>>CCCCCCCCCCCCCCCCCCCCCCC/C=C/C(=O)SCCNC(=O)CCNC(=O)[C@H](O)C(C)(C)COP(=O)([O-])OP(=O)([O-])OC[C@H]1O[C@@H](N2C=NC3=C2N=CN=C3N)[C@H](O)[C@@H]1OP(=O)([O-])[O-].[H]O[H]
Status: approved, chemically balanced.
Gene Ontology function: GO:0102158 very-long-chain (3R)-3-hydroxyacyl-CoA dehydratase activity
Cross-references: Reactome R-HSA-390252.4; Reactome R-HSA-6809263.3
Specific form of: a very-long-chain (3R)-3-hydroxyacyl-CoA = a very-long-chain (2E)-enoyl-CoA + H2O (RHEA:45812)

Enzymes curated in Swiss-Prot (12 proteins, 8 organisms):
- Homo sapiens (Human): HACD1, Very-long-chain (3R)-3-hydroxyacyl-CoA dehydratase 1 (B0YJ81; physiological direction left-to-right; experimental; PMID:18554506); HSD17B4, Peroxisomal multifunctional enzyme type 2 (P51659; physiological direction right-to-left; curator inference; PMID:9482850); HACD2, Very-long-chain (3R)-3-hydroxyacyl-CoA dehydratase 2 (Q6Y1H2; physiological direction left-to-right; experimental; PMID:18554506)
- Saccharomyces cerevisiae (strain ATCC 204508 / S288c) (Baker's yeast): PHS1, Very-long-chain (3R)-3-hydroxyacyl-CoA dehydratase PHS1 (P40857; physiological direction left-to-right; experimental; PMID:17719544)
- Bos taurus (Bovine): HACD2, Very-long-chain (3R)-3-hydroxyacyl-CoA dehydratase 2 (Q2KIP8; physiological direction left-to-right; by similarity)
- Canis lupus familiaris (Dog) (Canis familiaris): HACD1, Very-long-chain (3R)-3-hydroxyacyl-CoA dehydratase 1 (Q4W1W1; physiological direction left-to-right; by similarity)
- Mus musculus (Mouse): Hsd17b4, Peroxisomal multifunctional enzyme type 2 (P51660; physiological direction right-to-left; by similarity); Hacd2, Very-long-chain (3R)-3-hydroxyacyl-CoA dehydratase 2 (Q9D3B1; physiological direction left-to-right; by similarity); Hacd1, Very-long-chain (3R)-3-hydroxyacyl-CoA dehydratase 1 (Q9QY80; physiological direction left-to-right; by similarity)
- Ovis aries (Sheep): HACD1, Very-long-chain (3R)-3-hydroxyacyl-CoA dehydratase 1 (Q9N1R5; physiological direction left-to-right; by similarity)
- Pongo abelii (Sumatran orangutan) (Pongo pygmaeus abelii): HACD2, Very-long-chain (3R)-3-hydroxyacyl-CoA dehydratase 2 (Q5RBK3; physiological direction left-to-right; by similarity)
- Rattus norvegicus (Rat): Hsd17b4, Peroxisomal multifunctional enzyme type 2 (P97852; physiological direction right-to-left; by similarity)

Literature: PMID:18554506, PMID:10748062, PMID:23777740
